Reaction: GTP + D-glucopyranose 1-phosphate + H(+) = diphosphate + GDP-alpha-D-glucose
Mass and charge balanced.

The same reaction in each source database:
- SABIO-RK: GTP + D-Glucose 1-phosphate = Diphosphate + GDPglucose

Names: mannose-1-phosphate guanylyltransferase
EC numbers: 2.7.7.13 (mannose-1-phosphate guanylyltransferase)
Source identifiers: SABIO-RK 1267
MetaNetX MNXR147109
